iYali: Phosphatidylinositol signaling system
Organism: Yarrowia lipolytica
25 reactions and 8 genes.

1. 4PP-IP5 pyrophosphorylation to 4,5-PP2-IP4 (y000074), EC 2.7.4.21
   4-diphospho-1D-myo-inositol pentakisphosphate + ATP + 2 H+ → 4,5-bis(diphospho)-1D-myo-inositol tetrakisphosphate + ADP + H2O  (cytoplasm)
   Genes: YALI0F14025g
   Evidence: PMID 17412958
   Note: Reaction included due to orthology with S. cerevisiae gene, added by getModelFromHomology

2. 5-diphosphoinositol-1,2,3,4,6-pentakisphosphate synthase (y000083), EC 2.7.4.21
   ATP + H+ + myo-inositol hexakisphosphate → 5-diphospho-1D-myo-inositol pentakisphosphate + ADP  (cytoplasm)
   Genes: YALI0F14025g
   Evidence: PMID 11956213
   Note: Reaction included due to orthology with S. cerevisiae gene, added by getModelFromHomology

3. 6PP-IP5 pyrophosphorylation to 5,6-PP2-IP4 (y000093), EC 2.7.4.21
   6-diphospho-1D-myo-inositol pentakisphosphate + ATP + 2 H+ → 5,6-bis(diphospho)-1D-myo-inositol tetrakisphosphate + ADP + H2O  (cytoplasm)
   Genes: YALI0F14025g
   Evidence: PMID 17412958
   Note: Reaction included due to orthology with S. cerevisiae gene, added by getModelFromHomology

4. diphosphoinositol-1,3,4,6-tetrakisphosphate synthase (y000358), EC 2.7.4.21
   ATP + 5 H+ + myo-inositol 1,3,4,5,6-pentakisphosphate + 2 phosphate → 5,6-bis(diphospho)-1D-myo-inositol tetrakisphosphate + ADP + 2 H2O  (cytoplasm)
   Genes: YALI0F14025g
   Evidence: PMID 11956213
   Note: Reaction included due to orthology with S. cerevisiae gene, added by getModelFromHomology

5. myo-inositol 1-phosphatase (y000757), EC 3.1.3.25
   1D-myo-inositol 1-phosphate + H2O → myo-inositol + phosphate  (cytoplasm)
   Genes: YALI0D04378g
   Evidence: PMID 10844654
   Note: Reaction included due to orthology and bidirectional BLAST with S. cerevisiae gene, added by getModelFromHomology

6. PI 4,5-P2 phospholipase C (y103082), EC 3.1.4.11
   1-phosphatidyl-1D-myo-inositol 4,5-bisphosphate + H2O → diglyceride + H+ + 1D-myo-inositol 1,4,5-trisphosphate  (cytoplasm)
   Genes: YALI0C04180g
   Evidence: PMID 17382260
   Note: Reaction included due to bidirectional BLAST with S. cerevisiae gene, collapsed lipid metabolism

7. PI 4,5-P2 phospholipase C (y103090), EC 3.1.4.11
   1-phosphatidyl-1D-myo-inositol 4,5-bisphosphate + H2O → diglyceride + 1D-myo-inositol 1,4,5-trisphosphate + H+  (nucleus)
   Genes: YALI0C04180g
   Evidence: PMID 17382260
   Note: Reaction included due to bidirectional BLAST with S. cerevisiae gene, collapsed lipid metabolism

8. inositol-1,4,5-triphosphate 6-kinase, nucleus (y000574), EC 2.7.1.151
   1D-myo-inositol 1,4,5-trisphosphate + ATP + H+ → 1D-myo-inositol 1,4,5,6-tetrakisphosphate + ADP  (nucleus)
   Genes: YALI0B11286g
   Evidence: PMID 11956213
   Note: Reaction included due to orthology with S. cerevisiae gene, added by getModelFromHomology

9. inositol-1,4,5,6- tetrakisphosphate 3-kinase, nucleus (y000573), EC 2.7.1.151
   1D-myo-inositol 1,4,5,6-tetrakisphosphate + ATP + H+ → ADP + myo-inositol 1,3,4,5,6-pentakisphosphate  (nucleus)
   Genes: YALI0B11286g
   Evidence: PMID 11956213
   Note: Reaction included due to orthology with S. cerevisiae gene, added by getModelFromHomology

10. inositol-1,3,4,5,6-pentakisphosphate 2-kinase (y000571), EC 2.7.1.158
   ATP + H+ + myo-inositol 1,3,4,5,6-pentakisphosphate → ADP + myo-inositol hexakisphosphate  (nucleus)
   Genes: YALI0E07161g
   Evidence: PMID 10960485
   Note: Reaction curated in iYali4.0

11. inositol-1,4,5-trisphosphate 3-kinase, nucleus (y000575), EC 2.7.1.151
   1D-myo-inositol 1,4,5-trisphosphate + ATP + H+ → 1D-myo-inositol 1,3,4,5-tetrakisphosphate + ADP  (nucleus)
   Genes: YALI0B11286g
   Evidence: PMID 11956213
   Note: Reaction included due to orthology with S. cerevisiae gene, added by getModelFromHomology

12. inositol-1,3,4,5-triphosphate 6-kinase, nucleus (y000572), EC 2.7.1.151
   1D-myo-inositol 1,3,4,5-tetrakisphosphate + ATP + H+ → ADP + myo-inositol 1,3,4,5,6-pentakisphosphate  (nucleus)
   Genes: YALI0B11286g
   Evidence: PMID 11956213
   Note: Reaction included due to orthology with S. cerevisiae gene, added by getModelFromHomology

13. PI 3-P phosphatase (y103128), EC 3.1.3.-
   1-phosphatidyl-1D-myo-inositol 3-phosphate + H2O → 1-phosphatidyl-1D-myo-inositol + phosphate  (endoplasmic reticulum membrane)
   Genes: YALI0D05995g
   Evidence: PMID 22345606
   Note: Reaction included due to bidirectional BLAST with S. cerevisiae gene, collapsed lipid metabolism

14. PI 3-P phosphatase (y103136), EC 3.1.3.-
   1-phosphatidyl-1D-myo-inositol 3-phosphate + H2O → 1-phosphatidyl-1D-myo-inositol + phosphate  (Golgi membrane)
   Genes: YALI0D05995g
   Evidence: PMID 22345606
   Note: Reaction included due to bidirectional BLAST with S. cerevisiae gene, collapsed lipid metabolism

15. PI 4-P phosphatase (y103168), EC 3.1.3.-
   1-phosphatidyl-1D-myo-inositol 4-phosphate + H2O → 1-phosphatidyl-1D-myo-inositol + phosphate  (Golgi membrane)
   Genes: YALI0D05995g
   Evidence: PMID 22345606
   Note: Reaction included due to bidirectional BLAST with S. cerevisiae gene, collapsed lipid metabolism

16. PI 3,5-P2 phosphatase (y103176), EC 3.1.3.-, 3.1.3.36
   1-phosphatidyl-1D-myo-inositol 3,5-bisphosphate + H2O → 1-phosphatidyl-1D-myo-inositol 3-phosphate + phosphate  (cell envelope)
   Genes: YALI0D06413g
   Evidence: PMID 22345606
   Note: Reaction included due to bidirectional BLAST with S. cerevisiae gene, collapsed lipid metabolism

17. PI 3-P phosphatase (y103112), EC 3.1.3.-, 3.1.3.36
   1-phosphatidyl-1D-myo-inositol 3-phosphate + H2O → 1-phosphatidyl-1D-myo-inositol + phosphate  (cell envelope)
   Genes: YALI0D06413g
   Evidence: PMID 22345606
   Note: Reaction included due to bidirectional BLAST with S. cerevisiae gene, collapsed lipid metabolism

18. PI 3,5-P2 phosphatase (y103184), EC 3.1.3.-, 3.1.3.36
   1-phosphatidyl-1D-myo-inositol 3,5-bisphosphate + H2O → 1-phosphatidyl-1D-myo-inositol 3-phosphate + phosphate  (cytoplasm)
   Genes: YALI0D06413g
   Evidence: PMID 22345606
   Note: Reaction included due to bidirectional BLAST with S. cerevisiae gene, collapsed lipid metabolism

19. PI 3-P phosphatase (y103120), EC 3.1.3.-, 3.1.3.36, 3.1.3.64
   1-phosphatidyl-1D-myo-inositol 3-phosphate + H2O → 1-phosphatidyl-1D-myo-inositol + phosphate  (cytoplasm)
   Genes: YALI0D06413g
   Evidence: PMID 22345606
   Note: Reaction included due to bidirectional BLAST with S. cerevisiae gene, collapsed lipid metabolism

20. PI 4,5-P2 phosphatase (y103192), EC 3.1.3.-, 3.1.3.36
   1-phosphatidyl-1D-myo-inositol 4,5-bisphosphate + H2O → 1-phosphatidyl-1D-myo-inositol 4-phosphate + phosphate  (cell envelope)
   Genes: YALI0D06413g
   Evidence: PMID 22345606
   Note: Reaction included due to bidirectional BLAST with S. cerevisiae gene, collapsed lipid metabolism

21. PI 4-P phosphatase (y103144), EC 3.1.3.-, 3.1.3.36
   1-phosphatidyl-1D-myo-inositol 4-phosphate + H2O → 1-phosphatidyl-1D-myo-inositol + phosphate  (cell envelope)
   Genes: YALI0D06413g
   Evidence: PMID 22345606
   Note: Reaction included due to bidirectional BLAST with S. cerevisiae gene, collapsed lipid metabolism

22. PI 4,5-P2 phosphatase (y103200), EC 3.1.3.-, 3.1.3.36
   1-phosphatidyl-1D-myo-inositol 4,5-bisphosphate + H2O → 1-phosphatidyl-1D-myo-inositol 4-phosphate + phosphate  (cytoplasm)
   Genes: YALI0D06413g
   Evidence: PMID 22345606
   Note: Reaction included due to bidirectional BLAST with S. cerevisiae gene, collapsed lipid metabolism

23. PI 4-P phosphatase (y103152), EC 3.1.3.-, 3.1.3.36
   1-phosphatidyl-1D-myo-inositol 4-phosphate + H2O → 1-phosphatidyl-1D-myo-inositol + phosphate  (cytoplasm)
   Genes: YALI0D06413g
   Evidence: PMID 22345606
   Note: Reaction included due to bidirectional BLAST with S. cerevisiae gene, collapsed lipid metabolism

24. PI 4,5-P2 phosphatase (y103208), EC 3.1.3.36
   1-phosphatidyl-1D-myo-inositol 4,5-bisphosphate + H2O → 1-phosphatidyl-1D-myo-inositol 4-phosphate + phosphate  (endoplasmic reticulum membrane)
   Genes: YALI0F12177g
   Evidence: PMID 22345606
   Note: Reaction included due to bidirectional BLAST with S. cerevisiae gene, collapsed lipid metabolism

25. PI 4-P phosphatase (y103160), EC 3.1.3.-
   1-phosphatidyl-1D-myo-inositol 4-phosphate + H2O → 1-phosphatidyl-1D-myo-inositol + phosphate  (endoplasmic reticulum membrane)
   Genes: YALI0D05995g
   Evidence: PMID 22345606
   Note: Reaction included due to bidirectional BLAST with S. cerevisiae gene, collapsed lipid metabolism